Caption: The organization of the putative 85-kb swinholide (swi) biosynthetic gene cluster and the proposed biosynthesis pathway of swinholide in Nostoc sp. UHCC 0450. AT, acyltransferase; DH, dehydratase; ER, enoyl reductase; KR, ketoreductase; KS, ketosynthase, KS0, nonelongating KS; MT, methyltransferase; OMT, O-methyltransferase; PS, pyransynthase; TE, thioesterase; ●, acyl carrier protein.
Paper: The Swinholide Biosynthesis Gene Cluster from a Terrestrial Cyanobacterium, Nostoc sp. Strain UHCC 0450. Anu Humisto, et al. Appl Environ Microbiol. 2018 Feb 1;84(3):e02321-17. PMC5772238, F3
Pathway figure: The organization of the putative 85-kb swinholide (swi) biosynthetic gene cluster and the proposed biosynthesis pathway of swinholide in Nostoc sp
